# transmembrane predicted
Organism: Homo sapiens
Source: OmniPath, locational category of intercellular communication
Parent category: transmembrane

Members (1902):
1. , AADAC, AADACL4, AASDH, AATK, ABHD1, ABHD12, ABHD13, ABHD2, ABHD6, ACBD4, ACBD5, ACE, ACE2, ACMSD, ACP2, ACP3, ACP4, ACSF2, ACSL1, ACSL3, ACSL4, ACSL5, ACSM1, ACVR1, ACVR1B, ACVR1C, ACVR2A, ACVR2B, ADAM10, ADAM11, ADAM12, ADAM15, ADAM17, ADAM18, ADAM2, ADAM21, ADAM23, ADAM28, ADAM29, ADAM30, ADAM32, ADAM33, ADAM8, ADAM9, ADAMTS4, ADIG, AFG3L2, AGPAT1, AIFM1
2. AJAP1, ALDH3A2, ALK, ALKBH5, AMHR2, AMIGO1, AMIGO2, AMIGO3, AMN, ANKAR, ANKLE2, ANKRD22, ANKRD46, ANPEP, ANTKMT, ANTXR1, ANTXR2, ANTXRL, APCDD1, APLP1, APLP2, APMAP, APOL1, APOL6, APOO, APP, APRG1, AREG, AREL1, ARFGEF3, ARHGAP26, ARHGEF10, ARIH2OS, ARL10, ARLN, ARMC10, ARMCX1, ARMCX2, ARMCX3, ARMCX4, ARMCX6, ARMH3, ARSD, ARSF, ART1, ART3, ASAH2, ASB11, ASB5, ASPH
3. ASPHD2, ASPRV1, ASTN1, ATF6, ATF6B, ATOH8, ATP1B1, ATP1B2, ATP1B3, ATP1B4, ATP4B, ATP5MK, ATP6AP1, ATP6AP1L, ATP6AP2, ATPSCKMT, ATR, ATRAID, ATRN, ATRNL1, AVL9, AWAT1, AXL, B3GALNT1, B3GALT2, B3GAT2, B3GNT2, B3GNT4, B3GNT5, B4GALNT2, B4GALT1, B4GALT7, BACE2, BAMBI, BAX, BCAM, BCE1, BCL2, BCL2L1, BCL2L13, BCL2L2, BDNF, BDP1, BET1, BET1L, BIK, BLTP1, BMPR1A, BMPR2, BNIP1
4. BNIP3, BOC, BPNT2, BRI3, BRICD5, BRINP3, BRSK1, BRSK2, BST2, BTC, BTLA, BTN1A1, BTN2A1, BTN2A2, BTN2A3P, BTN3A1, BTN3A2, BTN3A3, BTNL2, BTNL3, BTNL8, C11orf24, C11orf87, C14orf132, C15orf32, C16orf54, C17orf78, C18orf15, C19orf18, C1GALT1C1, C1QTNF6, C1orf159, C1orf162, C1orf185, C1orf210, C1orf43, C20orf173, C3orf18, C6orf50, C6orf89, C9orf57, CA12, CA14, CA4, CA9, CABP7, CACHD1, CACNA2D3, CADM1, CADM2
5. CADM3, CADM4, CALY, CAMK2A, CAMK2B, CAMK2G, CANT1, CARD19, CARNS1, CASK, CATSPERD, CATSPERE, CATSPERG, CAV2, CBARP, CCDC136, CCDC167, CCDC51, CCDC90B, CCDC9B, CD101, CD164, CD164L2, CD180, CD19, CD1A, CD1B, CD1C, CD1D, CD1E, CD2, CD200R1L, CD207, CD209, CD22, CD226, CD244, CD248, CD27, CD300A, CD300C, CD300LD, CD300LF, CD300LG, CD320, CD33, CD34, CD38, CD3E, CD3G
6. CD4, CD40, CD40LG, CD44, CD46, CD48, CD5, CD52, CD58, CD6, CD68, CD69, CD7, CD70, CD72, CD74, CD79A, CD80, CD83, CD84, CD8B, CD8B2, CD93, CD96, CD99L2, CDC14B, CDC14C, CDCP1, CDH10, CDH11, CDH12, CDH15, CDH16, CDH17, CDH18, CDH19, CDH2, CDH20, CDH22, CDH24, CDH3, CDH4, CDH5, CDH6, CDH7, CDH8, CDH9, CDHR1, CDHR2, CDHR3
7. CDHR4, CDHR5, CDKAL1, CDON, CDRT15L2, CEACAM18, CEACAM19, CEACAM21, CEACAM3, CEACAM4, CEACAM5, CEACAM6, CEACAM7, CEMIP2, CEND1, CEP120, CFAP47, CFAP61, CFAP65, CGRRF1, CHIC1, CHIC2, CHL1, CHODL, CHST11, CHST12, CHST14, CHST15, CHST2, CHST3, CHST9, CIP2A, CISD1, CKAP4, CLCA2, CLEC10A, CLEC12A, CLEC12B, CLEC14A, CLEC17A, CLEC1A, CLEC1B, CLEC2D, CLEC2L, CLEC4A, CLEC4C, CLEC4D, CLEC4E, CLEC4F, CLEC4G
8. CLEC4M, CLEC5A, CLEC6A, CLEC7A, CLEC9A, CLECL1P, CLGN, CLIP4, CLMN, CLMP, CLSTN1, CLSTN2, CLTRN, CMTR2, CNGB1, CNPPD1, CNST, CNTFR, CNTN1, CNTNAP1, CNTNAP2, CNTNAP3, CNTNAP3B, CNTNAP5, COA1, COA3, COL17A1, COL23A1, COL25A1, COLCA1, COLEC12, COMTD1, COPS6, CORIN, COX11, COX14, COX4I1, COX4I2, COX6A1, COX6A2, COX6C, COX7A2L, COX8A, COX8C, CPD, CPLANE1, CPM, CPOX, CRB1, CRB2
9. CRB3, CREB3, CREB3L2, CREB3L3, CREB3L4, CRIM1, CRIPTO, CRIPTO3, CRLF2, CRTAM, CSF1, CSF1R, CSF2RB, CSF3R, CSGALNACT2, CSMD1, CSMD3, CSPG4, CSPG5, CTAGE1, CTAGE6, CTLA4, CTXN1, CTXN2, CTXN3, CUTA, CUX1, CUZD1, CX3CL1, CXADR, CXorf66, CYB5A, CYB5R3, CYBC1, CYC1, CYP1A2, CYP2S1, CYP2U1, CYP3A4, CYP3A5, CYP4B1, CYP4F12, CYP4F22, CYP4F8, CYP4V2, CYP4X1, CYP4Z2P, CYP7A1, CYP7B1, CYP8B1
10. DAG1, DBH, DCAKD, DCBLD1, DCC, DCHS1, DCHS2, DCLK3, DDOST, DDR1, DDR2, DENND5B, DEXI, DGAT2, DGAT2L6, DGCR2, DGKE, DHCR24, DHODH, DHRS3, DHRS7B, DHX36, DIO1, DIO2, DIPK1A, DLK1, DLK2, DLL1, DLL3, DLL4, DMAC1, DMRT2, DMXL2, DNAH9, DNAJB14, DNAJC1, DNAJC10, DNAJC11, DNAJC15, DNAJC16, DNAJC18, DNAJC30, DNAJC5, DNAJC5G, DNER, DPEP1, DPEP2, DPP6, DPY19L2P1, DSC1
11. DSC2, DSC3, DSCAM, DSG1, DSG2, DSG3, DSG4, DUSP13B, DYM, DYNAP, DYSF, ECE1, ECE2, ECEL1, EDA, EDA2R, EEF1AKMT4, EEF1AKMT4-ECE2, EFCAB14, EFNA3, EFNA4, EFNA5, EFNB1, EFNB2, EFNB3, EGF, EGFR, EIF2AK3, ELAPOR1, ELAPOR2, ELFN2, EMB, EMC1, EMC10, EMC7, EMCN, EMD, EML2, ENG, ENHO, ENPEP, ENPP1, ENPP2, ENPP3, ENPP4, ENPP5, ENTPD2, ENTPD6, ENTPD8, ENTREP1
12. EPB41L3, EPCAM, EPGN, EPHA1, EPHA10, EPHA3, EPHA4, EPHA7, EPHA8, EPHB1, EPHB2, EPHB3, EPHB4, EPHX3, EPHX4, EPOR, EQTN, ERBB2, ERBB3, ERBB4, EREG, ERMAP, ERMARD, ERN1, ERVFC1, ERVFC1-1, ERVFRD-1, ERVMER34-1, ERVPABLB-1, ERVS71-1, ERVW-1, ESAM, ESYT1, ESYT2, ESYT3, ETNK1, EVA1A, EVA1B, EVA1C, EVC, EVC2, EVI2A, EXT1, EXTL3, F11R, F3, FAAH, FAM151A, FAM162B, FAM163A
13. FAM163B, FAM171B, FAM174A, FAM174B, FAM180B, FAM187A, FAM200A, FAM209A, FAM209B, FAM210A, FAM234A, FAM234B, FAM241A, FAM24A, FAM24B, FAM3D, FAM87A, FAM98B, FANCD2, FAR1, FASLG, FAT2, FAT4, FATE1, FAXC, FBXW7, FCAR, FCER2, FCGR1A, FCGR2A, FCGR2C, FCGRT, FCMR, FCRL1, FCRL2, FCRL3, FCRL4, FCRL6, FCRLA, FDFT1, FER1L5, FER1L6, FGF6, FGFR1, FGFRL1, FIBCD1, FIMP, FIS1, FKBP11, FLRT2
14. FLRT3, FLT1, FLT3LG, FLT4, FMO1, FMO2, FMO3, FMO4, FMO5, FMO6P, FNDC3A, FNDC3B, FNDC4, FNDC5, FNDC9, FOLH1, FOLR1, FREM2, FRMD3, FRMD5, FRRS1L, FURIN, FUT2, FUT4, FUT5, FUT6, FUT7, FUT8, FUT9, FXYD3, FXYD4, FXYD6, FXYD6P3, FXYD7, G0S2, GAA, GAFA1, GAL3ST4, GALNT1, GALNT11, GALNT14, GALNT16, GALNT18, GALNT3, GALNT7, GALNT9, GALNTL5, GAPT, GASK1B, GBP1
15. GBP3, GBP7, GCNT2, GCNT3, GDAP1, GFRA3, GFRAL, GGT7, GHR, GIMAP5, GINM1, GK2, GLG1, GLIPR1, GLIPR1L2, GLMP, GLT8D2, GNPTAB, GOLGA5, GOLGB1, GOLIM4, GOSR1, GOSR2, GP1BB, GP5, GP9, GPA33, GPAM, GPATCH2L, GPC4, GPX8, GRAMD1A, GRAMD1C, GRAMD2A, GRAMD2B, GRHL1, GTSCR1, GUCY2C, GUCY2D, GUCY2F, GULP1, GYPA, GYPC, GYPE, HAVCR1, HAVCR2, HBEGF, HCN3, HEG1, HEPACAM
16. HEPACAM2, HEPHL1, HERC4, HERPUD1, HERPUD2, HFE, HIF3A, HIGD1A, HILPDA, HJV, HKDC1, HLA-A, HLA-B, HLA-C, HLA-DMA, HLA-DMB, HLA-DOA, HLA-DOB, HLA-DPA1, HLA-DPB1, HLA-DQA2, HLA-DRA, HLA-DRB1, HLA-DRB5, HLA-G, HMOX1, HPR, HRCT1, HRK, HS3ST2, HS3ST3B1, HS3ST6, HS6ST3, HSD11B1, HSD17B12, HSD17B2, HSD3B2, HSD3B7, HTATIP2, HTRA2, HYAL4, ICAM1, ICAM2, ICAM3, ICAM4, ICAM5, ICOS, IER3IP1, IFNAR1, IFNAR2
17. IFNGR1, IFNK, IFNLR1, IFRD1, IGDCC3, IGDCC4, IGF1R, IGF2R, IGFLR1, IGHV3-11, IGSF11, IGSF8, IGSF9, IGSF9B, IL10RA, IL11RA, IL12RB2, IL13RA1, IL13RA2, IL15RA, IL17RA, IL17RB, IL17RC, IL17RD, IL18R1, IL18RAP, IL1R1, IL1R2, IL1RAP, IL1RAPL1, IL1RAPL2, IL1RL1, IL20RA, IL20RB, IL22RA1, IL23R, IL27RA, IL2RA, IL2RG, IL31RA, IL3RA, IL4R, IL5RA, IL6R, IL6ST, IL7R, IL9R, ILDR2, ILF3, INAFM1
18. INO80C, INPP4A, INSRR, IQCF1, IRAG2, ITFG1, ITGA1, ITGA10, ITGA11, ITGA2, ITGA2B, ITGA3, ITGA5, ITGA6, ITGA7, ITGA8, ITGA9, ITGAL, ITGAV, ITGB1, ITGB2, ITGB3, ITGB4, ITGB6, ITGB7, ITGB8, ITM2A, ITM2B, ITM2C, ITPRIPL1, ITPRIPL2, IYD, IZUMO1, JAG1, JAKMIP1, JAKMIP2, JAKMIP3, JAML, JPH1, JPH2, JPH3, JTB, KCNE1, KCNE2, KCNE3, KCNE5, KCNIP4, KCNJ1, KCNRG, KCT2
19. KDR, KEL, KIAA0319, KIAA0319L, KIAA2013, KIR2DL1, KIR2DL5B, KIR2DS1, KIR2DS3, KIR2DS4, KIR2DS5, KIR3DL3, KIRREL1, KIRREL2, KIRREL3, KIT, KL, KLB, KLHL31, KLHL5, KLRB1, KLRC1, KLRC3, KLRD1, KLRF1, KLRG1, KLRG2, KMO, KNL1, KREMEN1, KREMEN2, KRT10-AS1, KTN1, L1CAM, LACTB, LACTBL1, LAG3, LAIR1, LAMP3, LAMP5, LARGE1, LAX1, LAYN, LCT, LCTL, LDLR, LDLRAD1, LDLRAD3, LEMD1, LEPR
20. LETM1, LETM2, LETMD1, LIFR, LILRA2, LILRA4, LILRA5, LILRB5, LINC00052, LINC00301, LINC00312, LINC00596, LINC00862, LINGO1, LINGO2, LINGO4, LMAN1, LMAN2, LMAN2L, LMLN, LMTK2, LPCAT1, LPCAT2, LPCAT4, LPGAT1, LRAT, LRCH3, LRCH4, LRFN1, LRFN2, LRFN3, LRFN4, LRIG2, LRIG3, LRIT1, LRIT3, LRP1, LRP10, LRP11, LRP12, LRP2, LRP3, LRP5, LRP6, LRP8, LRRC15, LRRC19, LRRC24, LRRC25, LRRC3
21. LRRC32, LRRC37A2, LRRC37A3, LRRC3B, LRRC3C, LRRC4B, LRRC4C, LRRC52, LRRC53, LRRC59, LRRN1, LRRN2, LRRN3, LRRN4, LRRN4CL, LRRTM1, LRRTM2, LRRTM4, LRTM1, LRTM2, LSAMP, LSMEM1, LSMEM2, LSR, LTB, LTBR, LTK, LY6D, LY6G5C, LY6G6C, LY75, LYNX1, LYPD1, LYPD3, LYPD5, LYPD6B, LYPD8, LYSMD3, LYSMD4, LYVE1, M6PR, MAG, MAGEH1, MAN1A2, MAN1B1, MAN1C1, MAN2A1, MAN2A2, MANBAL, MANSC1
22. MAPKAPK5, MARCO, MAVS, MBTPS1, MCAM, MCEMP1, MCL1, MCUR1, MDM1, MEGF10, MEGF11, MEGF8, MEGF9, MEP1B, MERTK, MEST, MET, MFAP3, MFAP3L, MFF, MFN2, MFRP, MGAM, MGAM2, MGAT1, MGAT5, MGST1, MIA2, MIEF2, MILR1, MINAR1, MINAR2, MIR17HG, MLANA, MLEC, MME, MMEL1, MMGT1, MMP14, MMP15, MMP16, MMP23B, MMP24, MOGAT2, MOGAT3, MOGS, MOSPD2, MOXD1, MPEG1, MPIG6B
23. MPL, MPZL1, MPZL2, MR1, MRAP2, MRC1, MRC2, MST1R, MTARC1, MTARC2, MTCL3, MTDH, MTHFD2L, MTLN, MTNAP1, MTUS1, MTX1, MUC1, MUC15, MUC16, MUC4, MUL1, MXRA8, MYEOV, MYO3B, MYOF, MYORG, MYRF, N4BP2L2, NAA25, NAALAD2, NAALADL2, NAGPA, NALF1, NALF2, NAT14, NAT2, NAT8, NAT8B, NAT8L, NCAM1, NCAM2, NCKAP1L, NCMAP, NCR1, NCR2, NCR3LG1, NCSTN, NDST1, NDST2
24. NDST3, NDST4, NDUFA1, NDUFA4, NDUFA4L2, NDUFB1, NDUFB11, NDUFB3, NDUFB4, NDUFB5, NDUFB6, NDUFB8, NDUFC1, NDUFC2, NECTIN1, NECTIN2, NECTIN3, NECTIN4, NEGR1, NEO1, NEPRO, NETO1, NETO2, NEU1, NF2, NFASC, NFXL1, NGFR, NGLY1, NIM1K, NLGN2, NLGN3, NLGN4X, NMES1, NNAT, NOTCH2, NOTCH3, NPHS1, NPHS2, NPIPB13, NPIPB3, NPIPB5, NPR1, NPR2, NPR3, NPTN, NRAC, NRCAM, NRG1, NRG2
25. NRG4, NRP2, NRROS, NRXN1, NRXN2, NRXN3, NSDHL, NSG2, NT5E, NTRK1, NTRK3, NUP205, NUP210, NUP210L, NXF5, NXPE1, NXPE2, ODAD1, ODR4, OGFOD3, OLAH, OLR1, OMA1, OPA3, OPALIN, ORMDL2, ORMDL3, OSBPL5, OSMR, OSTM1, OTOF, OTULINL, P2RX2, P2RX5, P2RX7, P4HTM, PACC1, PAG1, PAM, PAOX, PAPPA2, PAQR5, PARM1, PARP16, PCDH11Y, PCDH17, PCDH18, PCDH19, PCDH7, PCDH8
26. PCDH9, PCDHAC2, PCDHB1, PCDHB10, PCDHB11, PCDHB12, PCDHB13, PCDHB14, PCDHB15, PCDHB16, PCDHB18P, PCDHB2, PCDHB3, PCDHB4, PCDHB5, PCDHB6, PCDHB7, PCDHB8, PCDHB9, PCDHGC5, PCSK7, PDCD1, PDGFRA, PDGFRB, PDPN, PDZK1IP1, PEAR1, PECAM1, PERM1, PEX10, PEX11A, PEX11B, PEX11G, PEX13, PEX2, PGRMC1, PHC3, PHETA1, PHEX, PI16, PIANP, PIGA, PIGK, PIGR, PIGT, PIGX, PIGY, PIK3IP1, PILRA, PILRB
27. PKHD1, PLA2R1, PLB1, PLD3, PLD5, PLD6, PLEC, PLEKHB2, PLGRKT, PLN, PLSCR4, PLVAP, PLXDC1, PLXDC2, PLXNA1, PLXNA3, PLXNA4, PLXNB1, PLXNB2, PLXNB3, PLXNC1, PLXND1, PMEL, PMEPA1, PNISR, PNKD, PNLDC1, PNPLA7, PODXL2, POLR1E, POMK, PPM1L, PPP1R3A, PPP1R3F, PRIMA1, PRLR, PRND, PRR7, PRRG1, PRRG2, PRRG3, PRRG4, PRSS45P, PRSS8, PRTG, PRXL2A, PTK7, PTPMT1, PTPN1, PTPN2
28. PTPRB, PTPRCAP, PTPRF, PTPRG, PTPRH, PTPRN, PTPRN2, PTPRQ, PTPRS, PTPRT, PTPRU, PTTG1IP, PVR, PVRIG, QRFP, QSOX1, QSOX2, RABGAP1, RABGAP1L, RADX, RAET1E, RAET1G, RAMP1, RAMP3, RBM41, RDH16, REDIC1, REEP2, REEP4, RELL1, RELL2, RELT, RET, RETREG2, RGS9BP, RGSL1, RHEX, RHOT1, RHOT2, RIC3, RMDN2, RMDN3, RMND1, RNF122, RNF128, RNF13, RNF133, RNF144A, RNF144B, RNF148
29. RNF149, RNF150, RNF152, RNF167, RNF180, RNF183, RNF217, RNF222, RNF24, RNF32-DT, RNF43, ROBO1, ROBO3, ROBO4, ROMO1, ROR1, ROR2, ROS1, RPAP2, RPP38-DT, RPRM, RPRML, RPTOR, RRM2B, RRP12, RSPO3, RTL1, RTP1, RTP2, RTP3, RTP4, RTP5, RUSF1, S100A10, SARAF, SAYSD1, SCARA5, SCARB1, SCARB2, SCARF1, SCART1, SCCPDH, SCIMP, SCN1B, SCN2B, SCN3B, SCN4B, SCNN1A, SCNN1B, SDC1
30. SDC2, SDC3, SDC4, SDCBP, SDR42E1, SDR42E2, SEC11C, SEC22B, SEC61B, SECTM1, SEL1L, SEL1L3, SELE, SELENOK, SELP, SELPLG, SEMA3D, SEMA4A, SEMA4C, SEMA4D, SEMA4F, SEMA4G, SEMA5A, SEMA6A, SEMA6B, SEMA6C, SEMA6D, SERF1A, SERPINA10, SERPINA9, SERPINB13, SERTM1, SEZ6, SEZ6L, SFTPC, SGCA, SGCB, SGCD, SGCG, SGCZ, SGPL1, SHISA2, SHISA3, SHISA4, SHISA5, SHISA8, SHISAL1, SHISAL2A, SHISAL2B, SI
31. SIGIRR, SIGLEC1, SIGLEC10, SIGLEC12, SIGLEC14, SIGLEC15, SIGLEC5, SIGLEC7, SIGLEC8, SIGLEC9, SIGLECL1, SIGMAR1, SIRPB1, SIRPB2, SIRPG, SIT1, SKIL, SLAMF1, SLAMF6, SLAMF7, SLAMF8, SLAMF9, SLC25A2, SLC25A22, SLC25A33, SLC25A34, SLC25A35, SLC25A44, SLC25A5, SLC27A6, SLC3A1, SLC3A2, SLC51B, SLFN12L, SLITRK1, SLITRK2, SLITRK3, SLITRK4, SLITRK5, SLITRK6, SLMAP, SLN, SLURP2, SMAGP, SMCO2, SMCO4, SMDT1, SMG5, SMIM10, SMIM11
32. SMIM12, SMIM14, SMIM15, SMIM20, SMIM21, SMIM24, SMIM3, SMIM34, SMIM8, SMIM9, SMPD1, SMPD4, SNHG28, SNN, SNORC, SNPH, SNX14, SNX19, SON, SORCS1, SORCS2, SORCS3, SORL1, SORT1, SPACA1, SPACA3, SPAG4, SPAST, SPATA31A1, SPATA31A3, SPATA31A5, SPATA31A6, SPATA31A7, SPATA31D1, SPATA31D4, SPATA31E1, SPATA31F3, SPATA31J1, SPATA9, SPCS3, SPEM1, SPEM2, SPG7, SPINT1, SPN, SPRED1, SPRED2, SPRY3, SPTSSB, SRPRB
33. SSMEM1, SSR1, ST14, ST3GAL2, ST3GAL3, ST3GAL4, ST3GAL5, ST6GALNAC4, ST8SIA1, ST8SIA3, ST8SIA5, STAB1, STAB2, STIM1, STOM, STOML1, STOML3, STON2, STX10, STX16, STX18, STX1A, STX1B, STX2, STX3, STX4, STX5, STX6, STX7, STX8, STYK1, SURF1, SUSD1, SUSD2, SUSD3, SUSD4, SUSD5, SYNE2, SYNE3, SYNJ2, SYNJ2BP, SYT1, SYT10, SYT11, SYT15, SYT2, SYT3, SYT4, SYT5, SYT6
34. SYT8, SYT9, TACSTD2, TAFAZZIN, TANGO6, TAPBP, TAPBPL, TBC1D20, TBC1D5, TCTA, TECTA, TENM2, TENM4, TERT, TEX28, TEX35, TFR2, TFRC, TGFA, TGFBR1, TGFBR2, TGFBR3, TGOLN2, THBD, THSD1, THSD4, THSD7A, TIE1, TIGIT, TIMD4, TIMM17B, TIMM21, TIMM50, TLR1, TLR10, TLR2, TLR3, TLR4, TLR7, TMCC3, TMCO1, TMCO2, TMCO5A, TMED1, TMED10, TMED2, TMED4, TMED5, TMED6, TMED7
35. TMEM105, TMEM106A, TMEM106B, TMEM107, TMEM108, TMEM119, TMEM123, TMEM126A, TMEM130, TMEM132A, TMEM132B, TMEM132D, TMEM132E, TMEM139, TMEM14EP, TMEM154, TMEM158, TMEM167A, TMEM183A, TMEM183BP, TMEM190, TMEM191A, TMEM196, TMEM207, TMEM210, TMEM214, TMEM222, TMEM223, TMEM248, TMEM25, TMEM273, TMEM38B, TMEM52, TMEM52B, TMEM53, TMEM59L, TMEM68, TMEM81, TMEM89, TMEM92, TMEM95, TMEM98, TMEM9B, TMIE, TMIGD2, TMPO, TMPRSS11A, TMPRSS11B, TMPRSS11D, TMPRSS11E
36. TMPRSS12, TMPRSS15, TMPRSS2, TMPRSS4, TMPRSS5, TMPRSS6, TMT1A, TMX3, TMX4, TNF, TNFRSF10A, TNFRSF10B, TNFRSF10D, TNFRSF11A, TNFRSF13B, TNFRSF13C, TNFRSF14, TNFRSF17, TNFRSF19, TNFRSF1B, TNFRSF21, TNFRSF25, TNFRSF4, TNFRSF8, TNFRSF9, TNFSF10, TNFSF11, TNFSF13, TNFSF13B, TNFSF14, TNFSF15, TNFSF4, TNFSF8, TNFSF9, TNMD, TNRC6A, TOMM20, TOMM20L, TOMM22, TOMM7, TOMM70, TOR1AIP2, TP53I13, TPBG, TPO, TRABD2A, TRAF3IP3, TRAT1, TREM1, TREML1
37. TREML4, TREX1, TRHDE, TRIL, TRIM13, TRIM59, TRIQK, TSBP1, TSC1, TSC2, TSSK1B, TSSK2, TTC3, TTMP, TTTY13, TXNDC15, TXNDC16, TYR, TYRO3, TYROBP, TYRP1, TYW1B, UBA1, UBE2J1, UGGT1, UGT1A3, UGT2A1, UGT2A2, UGT2A3, UGT2B10, UGT2B11, UGT2B15, UGT2B28, UGT2B4, UGT2B7, UGT3A1, UGT3A2, UGT8, ULBP1, ULBP2, UMODL1, UNC5A, UNC5B, UNC5C, UNC5CL, UNC5D, UPK2, UPK3A, UPK3BL1, UQCC4
38. UQCR11, UQCRQ, USE1, USP30, UST, VAMP1, VAMP4, VAMP5, VAMP7, VAMP8, VAPA, VAPB, VASN, VCAM1, VCL, VEZT, VLDLR, VNN2, VOPP1, VRK2, VSIG1, VSIG10, VSIG2, VSIG4, VSIG8, VSTM1, VSTM4, VTI1A, VTI1B, WBP1L, WDR26, WDR33, WDR83OS, WFDC11, WFDC9, WNT2B, XG, XXYLT1, ZAN, ZBP1, ZFPL1, ZMYM5, ZMYM6, ZMYND12, ZNF672, ZNRF3, ZNRF4, ZP1, ZP2, ZP3
39. ZP4, ZPLD1